Pathway figure: Therapeutic mTOR blockade in systemic autoimmunity: Implications for antiviral immunity and extension of lifespan
Paper: Therapeutic mTOR blockade in systemic autoimmunity: Implications for antiviral immunity and extension of lifespan. Christian Geier, et al. Autoimmun Rev. 2021 Dec;20(12):102984-102984. PMC8550885, F2
Automatic matches of the figure's words to Homo sapiens gene names (unchecked): RHEB, TNF, TSC1, TSC2, PDK1, RICTOR
Automatic matches of the figure's words to Mus musculus gene names (unchecked): Rheb, Tnf, Tsc1, Tsc2, Mtor, Pdk1, Rictor, tor

Caption: mTOR signaling. The evolutionary conserved core of mTOR complexes 1 and 2 activated via PDK1, Akt, TSC2, and Rheb. In humans and other mammals, nutrients, insulin and TNF signaling pathways (light blue) provide additional upstream inputs. The TNF pathway is integrated with the starvation sensor AMPK via the TSC complex (bold dark blue); insulin via the PI3K/PDK1/Akt axis. The Ragulator/Rag complex provides spatial control over mTORC1 that is dependent on mitochondrial oxidative stress, nutrient sufficiency and traffic to the lysosome. Additional innovations in animals include PRAS40 [,] through which Akt provides a disinhibitory signal to Raptor, thus favoring assembly of mTORC1, which provides an additional regulatory axis for mTORC1 activation.
